Reaction: AH2 + chlorophyllide a + ATP + H2O = A + ADP + 3-Vinylbacteriochlorophyllide a + phosphate
Not balanced or not checked.
Compounds:
- AH2 (MNXM1102421; seedM:cpd11610)
- chlorophyllide a (MNXM1108183; chebi:16900), C35H34MgN4O5, charge 0, SMILES C=CC1=C2C=C3C(C)=C(CC)C4=[N+]3[Mg-2]35N2C(=C1C)C=C1[C@@H](C)[C@H](CCC(=O)O)C(=[N+]13)C1=C2C(=C(C)C(=C4)N25)C(=O)[C@@H]1C(=O)OC
- ATP (MNXM3; chebi:30616), C10H12N5O13P3, charge -4, SMILES NC1=NC=NC2=C1N=CN2[C@@H]1O[C@H](COP(=O)([O-])OP(=O)([O-])OP(=O)([O-])[O-])[C@@H](O)[C@H]1O
- H2O (WATER; mnx:WATER), H2O, charge 0, SMILES [H]O[H]
- A (MNXM35; chebi:13193), H4*, charge 0, SMILES [H][*]([H])([H])[H]
- ADP (MNXM40333; chebi:456216), C10H12N5O10P2, charge -3, SMILES NC1=NC=NC2=C1N=CN2[C@@H]1O[C@H](COP(=O)([O-])OP(=O)([O-])[O-])[C@@H](O)[C@H]1O
- 3-Vinylbacteriochlorophyllide a (MNXM725997; keggC:C18152), C35H36MgN4O5, charge 0, SMILES C=CC1=C2/C=C3\N=C(/C=C4/C(C)=C5C(=O)[C@H](C(=O)OC)C6=C5N4[Mg]N2C(=C1C)/C=C1\N=C6[C@@H](CCC(=O)O)[C@@H]1C)C(CC)C3C
- phosphate (MNXM9; chebi:43474), HO4P, charge -2, SMILES [H]OP(=O)([O-])[O-]

The same reaction in each source database:
- ModelSEED: H2O + ATP + Chlorophyllide + AH2 = ADP + Phosphate + A + 3-Vinylbacteriochlorophyllide a

Names: ATP-dependent acceptor:chlorophyllide-a 7,8-oxidoreductase
EC numbers: 1.3.99.35 (Transferred entry: 1.3.7.15)
Source identifiers: ModelSEED rxn39928
MetaNetX MNXR183253
